Interplay Between TGFB Signaling and Cell Metabolism
The Interplay Between TGF-β Signaling and Cell Metabolism. Huidong Liu, et al. Front Cell Dev Biol. 2022;10:846723. PMC8961331, F4

Interplay Between TGF-β Signaling and Polyamine Synthesis. The main biosynthetic pathway of polyamines begins with ODC1-catalyzed formation of putrescine from ornithine, a product of the urea cycle, which is generated from arginine through hydrolysis by ARG1. Synthesis of spermidine and spermine requires transfer of aminopropyl groups from dcAdoMet, a decarboxylated product of AdoMet (S-adenosylmethionine) catalyzed by AMD1. Putrescine and spermidine may inhibit TGF-β signaling since depletion of cellular putrescine and spermidine has been shown to enhance TβRI/II levels and Smad nuclear translocation, while TGF-β signaling promotes synthesis of putrescine and spermidine through upregulation of ARG1. In addition, TGF-β signals can stimulate or dampen the activity of ODC1 and AMD1 depending on the cell types. Pink texts and arrows, the urea cycle and polyamine synthesis. Abbreviations: MTA, methylthioadenosine; ARG1, arginase 1; ODC1, ornithine decarboxylase 1; AMD1, adenosylmethionine decarboxylase 1. Figure is created with BioRender.com.

Possible Homo sapiens genes, matched automatically to the figure's text: AMD1, ODC1, ARG1
